microRNA: mmu-miR-3070-2-3p
Species: Mus musculus
Database: miRTarBase
Content: experimentally tested microRNA to target interactions; genes are those of the organism named

Weak evidence from HITS-CLIP, PMID 21258322 (1):
Ncbp3

Weak evidence from HITS-CLIP, PMID 23142080 (4):
Fam168b Map3k1 Mtcl1 Tnpo3

Weak evidence from HITS-CLIP, PMID 23597149 (1):
- Ccdc25 (coiled-coil domain containing 25)

Weak evidence from HITS-CLIP, PMID 25083871 (1):
- Ildr2 (immunoglobulin-like domain containing receptor 2)
